Candidate Homo sapiens genes, from OCR of the figure and alias matching: CPD, XPC, XPA, TF, ERCC1, PCNA

Caption: Nucleotide excision repair pathway. Transcription coupled repair (TCR) removes damage from actively transcribing genes while global genome repair (GGR) removes damage from the remainder of the genome. In GGR damage such as ultraviolet induced cyclobutane pyrimidine dimers (CPD) or 6–4 photoproducts (6–4 PP) are recognized by proteins including the XPE (DDB2) and XPC gene products. In TCR, the lesion appears to block the progress of RNA polymerase II in a process involving the CSA and CSB gene products. Following initial damage recognition the pathways converge. The XPB (ERCC3) and XPD (ERCC2) helicases unwind the region surrounding the lesion along with the XPA and XPG (ERCC5) gene products, and replication protein A (RPA). The XPF and XPG (ERCC5) endonucleases perform incisions to remove the lesion in a fragment of about 30 nucleotides. The resulting gap is filled in by de novo DNA synthesis. This system is coordinated so that if one part of the pathway is mutated the entire pathway fails to function normally. Mutations in the genes in rectangles have been associated with clinical disease. This diagram is modified from .
Paper: XERODERMA PIGMENTOSUM, TRICHOTHIODYSTROPHY AND COCKAYNE SYNDROME: A COMPLEX GENOTYPE-PHENOTYPE RELATIONSHIP. Kenneth H. Kraemer, et al. Neuroscience. ;145(4):1388-1396. PMC2288663, Figure 6
Pathway figure: Nucleotide excision repair pathway
